# Myod1 (myogenic differentiation 1)

Organism: Mus musculus
Source: PhosphoSitePlus regulatory sites

Modified sites with a known effect (9):
- S5 phosphorylation: ___MELLsPPLRDID | function: protein degradation; molecular association, regulation; intracellular localization | process: cell cycle regulation; transcription, altered | protein binding: HDAC1 (induced); PCAF (disrupted) | other binding: DNA (disrupted) | PMID 14749395; 17014844
- Y30 phosphorylation: FETADDFyDDPCFDS | domain Basic | function: molecular association, regulation; activity, inhibited | process: DNA repair, induced | protein binding: NBS1 (induced) | other binding: DNA (induced) | PMID 12415271; 24056763
- K99 acetylation: RCLLWACkACKRKTT | domain Basic | function: activity, induced | process: transcription, induced | PMID 10944526
- K102 acetylation: LWACKACkRKTTNAD | domain Basic | function: activity, induced | process: transcription, induced | PMID 10944526
- T115 phosphorylation: ADRRKAAtMRERRRL | domain HLH | function: activity, inhibited | note: regulates slow to fast MyHC fibre type transformation | PMID 17761773
- K133 ubiquitylation: NEAFETLkRCTSSNP | domain HLH | function: protein degradation | note: regulation of skeletal muscle myotube atrophy | PMID 19319192
- Y156 phosphorylation: ILRNAIRyIEGLQAL | domain HLH | function: protein stabilization; molecular association, regulation | process: transcription, altered | protein binding: FBXO32 (disrupted) | note: stimulates skeletal myogenesis | PMID 21454680
- S200 phosphorylation: SGDSDASsPRSNCSD | domain Myf5 | function: protein degradation; molecular association, regulation; intracellular localization | process: cell differentiation, inhibited; cell cycle regulation; transcription, altered | protein binding: HDAC1 (induced); PCAF (disrupted) | other binding: DNA (disrupted) | note: protein stability alone contributes to the enhanced activity of S200A mutant | PMID 10082583; 14749395; 17014844; 27823936; 9710583
- S237 phosphorylation: YSEAAREsRPGKSAA | domain Myf5 | function: activity, induced | process: transcription, altered | PMID 10838091

Protein type: DNA-binding; RNA splicing; Transcription factor
UniProt: P10085
